EC 1.3.1.24: biliverdin reductase (BRENDA) (part 1 of 4)
Synonyms: biliverdin IXalpha reductase, biliverdin IXbeta reductase, biliverdin reductase, biliverdin reductase A, biliverdin reductase B, Biliverdin reductase-A, biliverdin-IXalpha reductase, BLVR subtype B, BLVRA, BLVRB, BV reductase, BVR, BVR-A, BVR-B, BVRA, BVRB, F-BVR, F420H2-dependent biliverdin reductase, hBVR, hBVR-A, reductase, biliverdin, Rv2074, slr1784
BRENDA pathways: heme metabolism
KEGG pathways: Biosynthesis of secondary metabolites; Porphyrin metabolism
MetaCyc pathways: heme degradation I

Kohchi, T.; Mukougawa, K.; Frankenberg, N.; Masuda, M.; Yokota, A.; Lagarias, J.C. The Arabidopsis hy2 gene encodes phytochromobilin synthase, a ferredoxin-dependent biliverdin reductase (2001), Plant Cell, 13, 425-436.
Organisms: Arabidopsis sp.
Molecular weight: 38000 Da (the HY2 gene encodes a soluble protein precursor with a putative N-terminal plastid transit peptide, this protein is phytochromobilin synthase, a ferredoxin-dependent biliverdin reductase, SDS-PAGE)

Singleton, J.W.; Laster, L. Biliverdin reductase of guinea pig liver (1965), J. Biol. Chem., 240, 4780-4789.
Organisms: Cavia porcellus, Homo sapiens
Substrates and products: biliverdin + NAD(P)H -> bilirubin + NAD(P)+ [Cavia porcellus, Homo sapiens]; biliverdin + NADH + H+ <=> bilirubin + NAD+ [Cavia porcellus]
Cofactors: NADH [Cavia porcellus, Homo sapiens]; NADPH [Cavia porcellus, Homo sapiens]
Activators (+): albumin [Cavia porcellus]
KM: 0.001 mM for Biliverdin [Cavia porcellus]; 0.24 mM for NADH [Cavia porcellus]
Source tissue: brain [Cavia porcellus]; liver [Cavia porcellus, Homo sapiens]; lung [Cavia porcellus]; spleen [Cavia porcellus]
pH optimum: 7.5 [Cavia porcellus]

Noguchi, M.; Yoshida, T.; Kikuchi, G. Purification and properties of biliverdin reductases from pig spleen and rat liver (1979), J. Biochem., 86, 833-848.
Organisms: Rattus norvegicus, Sus scrofa
Natural substrates and products: biliverdin + NAD(P)H -> bilirubin + NAD(P)+ (importance in linear tetrapyrrole metabolism) [Sus scrofa]
Substrates and products: biliverdin + NAD(P)H -> bilirubin + NAD(P)+ [Rattus norvegicus]; biliverdin + NAD(P)H -> bilirubin + NAD(P)+ (pig spleen: IXalpha-biliverdin: most effective substrate among the 4 biliverdin isomers) [Sus scrofa]; biliverdin + NAD(P)H -> bilirubin + NAD(P)+ (not: IXalpha-biliverdin methylester (pig spleen)) [Sus scrofa]; biliverdin + NAD(P)H -> bilirubin + NAD(P)+ (pig spleen: strictly specific to biliverdin, no other oxidoreductase activities) [Sus scrofa]; biliverdin + NADH + H+ <=> bilirubin + NAD+ [Sus scrofa]
Cofactors: NADH [Rattus norvegicus, Sus scrofa]; NADPH [Rattus norvegicus, Sus scrofa]
Activators (+): albumin [Sus scrofa]
Inhibitors (-): Arsenobenzoate (1 mM, slight) [Sus scrofa]; Biliverdin [Rattus norvegicus]; Biliverdin (substrate inhibition) [Sus scrofa]; FAD [Sus scrofa]; FMN [Sus scrofa]; iodoacetamide [Rattus norvegicus]; iodoacetamide (1 mM, slight) [Sus scrofa]; N-ethylmaleimide [Rattus norvegicus]; N-ethylmaleimide (1.0 mM) [Sus scrofa]; p-chloromercuribenzoate [Rattus norvegicus]; p-chloromercuribenzoate (0.025 mM) [Sus scrofa]
KM: 0.001-0.002 mM for Biliverdin (cosubstrate NADH) [Sus scrofa]; 0.003 mM for Biliverdin (cosubstrate NADPH, rat liver) [Sus scrofa]; 0.003-0.005 mM for NADPH (pig spleen) [Sus scrofa]; 1.5-2 mM for NADH (pig spleen, rat liver) [Sus scrofa]
Source tissue: spleen [Rattus norvegicus, Sus scrofa]
Subunits: monomer (1 * 34000, multiple forms, SDS-PAGE) [Rattus norvegicus, Sus scrofa]
Molecular weight: 34000 Da (gel filtration) [Sus scrofa]; 34000 Da (1 * 34000, multiple forms, SDS-PAGE) [Rattus norvegicus]
pH optimum: 6.9 (biliverdin + NADH) [Sus scrofa]; 8.5 (biliverdin + NADPH) [Rattus norvegicus, Sus scrofa]
Temperature optimum: 37 °C (assay at) [Sus scrofa]
Storage: -20°C, several months -25°C, 1 month: no loss of activity, 2 months: 50% loss of activity [Rattus norvegicus, Sus scrofa]

Kutty, R.K.; Maines, M.D. Purification and characterization of biliverdin reductase from rat liver (1981), J. Biol. Chem., 256, 3956-3962.
Organisms: Rattus norvegicus
Substrates and products: bilirubin + NAD+ -> biliverdin + NADH + H+; biliverdin + NAD(P)H -> bilirubin + NAD(P)+
Cofactors: NADH; NADPH
Inhibitors (-): 5,5'-dithiobis(2-nitrobenzoate) (pretreatment of the enzyme with NADPH and biliverdins fully protects); bilirubin (inhibits the enzyme in a competitive manner); Biliverdin (the enzyme is inhibited by the substrate when the concentration exceeds 0.004-0.005 mM); Hematin; HgCl2 (irreversible inhibition); iodoacetamide (pretreatment of the enzyme with NADPH and biliverdins fully protects); Metalloporphyrin complexes; N-ethylmaleimide (pretreatment of the enzyme with NADPH and biliverdins fully protects); p-chloromercuribenzoate (pretreatment of the enzyme with NADPH and biliverdins fully protects); SH-reagents (e.g. 5,5'-dithiobis(2-nitrobenzoic acid), N-ethylmaleimide, pretreatment of the enzyme with NADPH and biliverdins fully protects); zinc-protoporphyrin
KM: 0.003 mM for NADPH; 0.003 mM for Biliverdin (cosubstrate NADPH); 0.005 mM for Biliverdin (cosubstrate NADH); 0.27 mM for NADH
Specific activity: 3.5 µmol/min/mg
Localisation: cytoplasm
Molecular weight: 34000-36000 Da (liver)
pH optimum: 7 (biliverdin + NADH); 8.7 (biliverdin + NADPH)
pH stability: 7.4 (0.1 M potassium phosphate buffer, most stable)
Thermal stability: 45 °C (10 min, no loss of activity); 55 °C (10 min, complete loss of activity)
Stability: loss of activity in solutions with protein concentration below 0.030-0.035 mg/ml; NADPH stabilizes; repeated freeze-thawing: little loss of activity , no significant loss of activity, partially purified enzyme
Storage: -20°C, several months -25°C, 1 month: no loss of activity, 2 months: 50% loss of activity; 0-4°C, 5 days

Frydman, J.; Tomaro, M.L.; Rosenfeld, J.; Frydman, R.B. Identification of the amino acid residues essential for the activity and the interconversion of the molecular forms of biliverdin reductase (1990), Biochim. Biophys. Acta, 1040, 119-129.
Organisms: Rattus norvegicus
Substrates and products: biliverdin + NAD(P)H -> bilirubin + NAD(P)+
Cofactors: NADH; NADPH
Inhibitors (-): N-ethylmaleimide (only one of three thiol residues can be alkylated when a ratio N-ethylmaleimide/mol enzyme SH = 90 is used, at a ratio of 300 two thiol residues are alkylated); p-chloromercuribenzoate

Huang, T.J.; Trakshel, G.M.; Maines, M.D. Detection of 10 variants of biliverdin reductase in rat liver by two-dimensional gel electrophoresis (1989), J. Biol. Chem., 264, 7844-7849.
Organisms: Rattus norvegicus
Substrates and products: biliverdin + NAD(P)H -> bilirubin + NAD(P)+
Cofactors: NADH (higher activity with NADH than with NADPH); NADPH (higher activity with NADH than with NADPH)
Localisation: cytoplasm
Source tissue: liver
Molecular weight: 30400-31400 Da (various forms, two dimensional PAGE)
pH optimum: 6.7 (biliverdin + NADH); 8.5 (biliverdin + NADPH)

Rigney, E.M.; Mantle, T.J. The reaction mechanism of bovine kidney biliverdin reductase (1988), Biochim. Biophys. Acta, 957, 237-242.
Organisms: Bos taurus
Substrates and products: biliverdin + NAD(P)H -> bilirubin + NAD(P)+
Cofactors: NADH; NADPH
Metals and ions: Cl-
Inhibitors (-): bilirubin (product inhibition); Biliverdin (substrate inhibition); NADP+
Ki: 0.0026 mM for bilirubin (0.01 mM NADPH as substrate); 0.0117 mM for bilirubin (0.1 mM biliverdin as substrate); 0.09 mM for NADP+ (0.1 mM biliverdin as substrate)
kcat: 1.7 s-1 for NADH (without Cl-); 5.6 s-1 for NADH (with Cl-)
pH optimum: 6 (biliverdin + NADH); 7 (biliverdin + NADH); 8.5
pH range: 6-9 (biliverdin + NADPH, pH 6: about 50% of activity maximum, pH 9: 27% of activity maximum)

Huang, T.J.; Trakshel, G.M.; Maines, M.D. Multiple forms of biliverdin reductase: modification of the pattern of expression in rat liver by bromobenzene (1989), Arch. Biochem. Biophys., 270, 513-520.
Organisms: Rattus norvegicus
Substrates and products: biliverdin + NAD(P)H -> bilirubin + NAD(P)+
Cofactors: NADH; NADPH
Source tissue: liver
Molecular weight: 30100 Da (SDS-PAGE)
pH optimum: 6.7 (biliverdin + NADH); 8.5 (biliverdin + NADPH)

Cascone, O.; Frydman, R.B.; Ferrara, P.; Tomaro, M.L.; Rosenfeld, J. Molecular differences between rat-liver and rat-kidney biliverdin reductase. Implications for their in vivo regulation (1989), Eur. J. Biochem., 179, 123-130.
Organisms: Rattus norvegicus
Substrates and products: biliverdin + NAD(P)H -> bilirubin + NAD(P)+
Cofactors: NADH; NADPH
Source tissue: kidney; liver
Molecular weight: 34000 Da (major form 1, SDS-PAGE); 56000 Da (minor form 2, SDS-PAGE); 68000 Da (major form 1 from liver is converted into a second major form by a NAD+ -dependent peroximal dehydrogenase, SDS-PAGE)

Rigney, E.M.; Phillips, O.; Mantle, T.J. Some physical and immunological properties of ox kidney biliverdin reductase (1988), Biochem. J., 255, 431-435.
Organisms: Bos taurus, Mus musculus, Rattus norvegicus
Substrates and products: biliverdin + NAD(P)H -> bilirubin + NAD(P)+ [Mus musculus, Rattus norvegicus, Bos taurus]
Cofactors: NADH [Mus musculus, Rattus norvegicus, Bos taurus]; NADPH [Mus musculus, Rattus norvegicus, Bos taurus]
Inhibitors (-): 5,5'-dithiobis(2-nitrobenzoate) [Bos taurus, Rattus norvegicus]
Source tissue: kidney [Mus musculus, Bos taurus]; kidney (immunocytochemical analysis reveals that biliverdin reductase is localised in proximal tubules of the inner cortex of the rat kidney) [Rattus norvegicus]; liver [Mus musculus, Rattus norvegicus, Bos taurus]; spleen [Mus musculus, Rattus norvegicus, Bos taurus]
Subunits: monomer [Mus musculus, Bos taurus]; monomer (1 * 34000, multiple forms, SDS-PAGE) [Rattus norvegicus]
Molecular weight: 34000 Da (form 1 in liver, kidney and spleen, SDS-PAGE) [Mus musculus, Rattus norvegicus]; 46000 Da (form 2 in liver, SDS-PAGE) [Mus musculus, Rattus norvegicus]; 46000 Da (liver (form 2), SDS-PAGE) [Mus musculus]

Bell, J.E.; Maines, M.D. Kinetic properties and regulation of biliverdin reductase (1988), Arch. Biochem. Biophys., 263, 1-9.
Organisms: Rattus norvegicus
Substrates and products: biliverdin + NAD(P)H -> bilirubin + NAD(P)+
Cofactors: NADH; NADPH
Inhibitors (-): bilirubin (product inhibition); Iron-hematoporphyrin (competitive, acts as biliverdin-bilirubin analog); NAD+ (product inhibition); NADP+ (product inhibition)
Ki: 0.0019 mM for NAD+ (at pH 7); 0.0098 mM for bilirubin (at pH 7); 0.0454-0.583 mM for NADP+ (at pH 8.7)
KM: 0.0069 mM for Biliverdin (at pH 7)
Source tissue: liver

Frydman, R.B.; Tomaro, M.L.; Rosenfeld, J.; Awruch, J.; Sambrotta, L.; Valasinas, A.; Frydman, B. Biliverdin reductase: substrate specificity and kinetics (1987), Biochim. Biophys. Acta, 916, 500-511.
Organisms: Rattus norvegicus
Substrates and products: biliverdin + NAD(P)H -> bilirubin + NAD(P)+ (two and four propionates in the biliverdin structure give a biliverdin with substrate activity but biliverdins carrying methyl, ethyl and one propionate residue in their structure and biliverdins with one propionate and one acetate residue or with two acetate residues are no substrates)
Cofactors: NADH; NADPH
KM: 0.023 mM for biliverdin IXalpha
Source tissue: liver
Molecular weight: 54000 Da (liver (form 2), HPLC); 68000 Da (liver (form 3), HPLC)

Rigney, E.M.; Mantle, T.J. Nucleotide binding to ox kidney biliverdin reductase (1985), Biochem. Soc. Trans., 13, 502.
Organisms: Bos taurus, Mus musculus
Substrates and products: biliverdin + NAD(P)H -> bilirubin + NAD(P)+ [Mus musculus, Bos taurus]
Cofactors: NADH [Mus musculus, Bos taurus]; NADPH [Mus musculus, Bos taurus]
Inhibitors (-): NADH (at pH 8.5, competitive to NADPH) [Bos taurus]; NADPH (at pH 7.0, competitive to NADH) [Bos taurus]
Localisation: cytoplasm [Bos taurus]
Source tissue: kidney [Mus musculus, Bos taurus]
pH optimum: 7 (biliverdin + NADH) [Bos taurus]

Tomaro, M.L.; Frydman, R.B.; Awruch, J.; Valasinas, A.; Frydman, B.; Pandey, R.K.; Smith, K.M. The specificity of biliverdin reductase. A study with different biliverdin types (1984), Biochim. Biophys. Acta, 791, 350-356.
Organisms: Rattus norvegicus
Substrates and products: biliverdin + NAD(P)H -> bilirubin + NAD(P)+ (NADH and NADPH can be replaced by 3-acetyl-NADPH and deamino-NADPH (biliverdin I and biliverdin IX reduction)); biliverdin + NAD(P)H -> bilirubin + NAD(P)+ (study with different biliverdin types)
Cofactors: NADH (NADH and NADPH can be replaced by 3-acetyl-NADPH and deamino-NADPH (biliverdin I and biliverdin IX reduction)); NADPH (NADH and NADPH can be replaced by 3-acetyl-NADPH and deamino-NADPH (biliverdin I and biliverdin IX reduction))
Source tissue: liver

Awruch, J.; Tomaro, M.L.; Frydman, R.B.; Frydman, B. The specificity of biliverdin reductase. The reduction of biliverdin XIII isomers (1984), Biochim. Biophys. Acta, 787, 146-151.
Organisms: Rattus norvegicus
Substrates and products: biliverdin + NAD(P)H -> bilirubin + NAD(P)+ (specificity of the different molecular forms)
Cofactors: NADH; NADPH

Kumar, M.A.; Dastur, N.N.; Ganguli, N.C. Biliverdin reductase-like activity in buffalo mammary tissues (1983), Experientia, 39, 1010-1011.
Organisms: Syncerus sp.
Natural substrates and products: biliverdin + NAD(P)H <=> bilirubin + NAD(P)+ (bile pigment formation)
Substrates and products: biliverdin + NAD(P)H <=> bilirubin + NAD(P)+
Cofactors: NADH (absolute requirement); NADPH
Source tissue: mammary gland

Yoshinaga, T.; Sassa, S.; Kappas, A. The occurrence of molecular interactions among NADPH-cytochrome c reductase, heme oxygenase, and biliverdin reductase in heme degradation (1982), J. Biol. Chem., 257, 7786-7793.
Organisms: Bos taurus
Natural substrates and products: biliverdin + NAD(P)H -> bilirubin + NAD(P)+ (physiologic degradation of heme to bile pigments)
Substrates and products: biliverdin + NAD(P)H -> bilirubin + NAD(P)+
Cofactors: NADH; NADPH
Inhibitors (-): Dithionitrobenzoate; p-chloromercuribenzoate

Frydman, R.B.; Tomaro, M.L.; Awruch, J.; Frydman, B. Molecular forms of biliverdin reductase from rat liver with different reduction rates for biliverdin-IX (1982), Biochem. Biophys. Res. Commun., 105, 752-758.
Organisms: Rattus norvegicus
Substrates and products: biliverdin + NAD(P)H -> bilirubin + NAD(P)+
Cofactors: NADH; NADPH
Inhibitors (-): p-chloromercuribenzoate
Source tissue: liver
Subunits: dimer (2 * 34000, liver (form I), minor dimeric form, SDS-PAGE); monomer (1 * 34000, multiple forms, SDS-PAGE)
Molecular weight: 34000 Da (1 * 34000, multiple forms, SDS-PAGE); 34000 Da (2 * 34000, liver (form I), minor dimeric form, SDS-PAGE)
Thermal stability: 60 °C (1 h, 15-30% loss of activity)

Phillips, O.; Mantle, T.J. Some kinetic and physical properties of biliverdin reductase (1981), Biochem. Soc. Trans., 9, 275-278.
Organisms: Bos taurus
Substrates and products: biliverdin + NAD(P)H -> bilirubin + NAD(P)+
Cofactors: NADH; NADPH
Inhibitors (-): Biliverdin (substrate inhibition)
Localisation: cytoplasm
Source tissue: kidney
Subunits: monomer (1 * 36000, kidney, SDS-PAGE)
Molecular weight: 32000 Da (gel filtration); 32000 Da (kidney, gel filtration); 36000 Da (SDS-PAGE)

McDonagh, A.F.; Palma, L.A.; Schmid, R. Reduction of biliverdin and placental transfer of bilirubin and biliverdin in the pregnant guinea pig (1981), Biochem. J., 194, 273-282.
Organisms: Cavia porcellus
Natural substrates and products: biliverdin + NAD(P)H -> bilirubin + NAD(P)+ (physiologic degradation of heme to bile pigments)
Substrates and products: biliverdin + NAD(P)H -> bilirubin + NAD(P)+
Cofactors: NADH; NADPH
Source tissue: liver; placenta; spleen

Watt, J.; O'Carra, P. Affinity chromatography of biliverdin reductase (1976), Biochem. Soc. Trans., 4, 866-868.
Organisms: Bos taurus
Natural substrates and products: biliverdin + NAD(P)H -> bilirubin + NAD(P)+ (physiologic degradation of heme to bile pigments)
Substrates and products: biliverdin + NAD(P)H -> bilirubin + NAD(P)+
Cofactors: NADH; NADPH
Source tissue: spleen
Purification: affinitiy chromatography

O'Carra, P.; Colleran, E. Properties and kinetics of biliverdin reductase (1971), Biochem. J., 125, 110P-111 P.
Organisms: Cavia porcellus
Substrates and products: biliverdin + NAD(P)H -> bilirubin + NAD(P)+ (high but no absolute specificity for natural IXalpha isomeric form)
Cofactors: NADH; NADPH
Source tissue: liver
Molecular weight: 70000 Da (gel filtration)
Purification: partial

Tenhunen, R.; Ross, M.E.; Marver, H.S.; Schmid, R. Reduced nicotinamide-adenine dinucleotide phosphate dependent biliverdin reductase: partial purification and characterization (1970), Biochemistry, 9, 298-303.
Organisms: Cavia porcellus
Natural substrates and products: biliverdin + NAD(P)H -> bilirubin + NAD(P)+ (physiologic degradation of heme to bile pigments)
Substrates and products: biliverdin + NAD(P)H -> bilirubin + NAD(P)+ (activity with NADPH is 50 times greater than with NADH)
Cofactors: NADH; NADPH
Activators (+): albumin
Inhibitors (-): albumin; bilirubin; CuSO4; Fe2+; Fe3+; iodoacetate; lipase; p-hydroxymercuribenzoate; Trypsin
Source tissue: brain; kidney; liver; muscle (low activity); spleen
Thermal stability: 56 °C (5 min, complete loss of activity)
Stability: repeated freeze-thawing: little loss of activity , no significant loss of activity, partially purified enzyme
Storage: -20°C, 8 weeks, 1-10 mg protein per ml, 5-25% loss of activity, partially purified enzyme; 0°C, 8 weeks, 1-10 mg protein per ml, 15-25% loss of activity

Salim, M.; Brown-Kipphut, B.A.; Maines, M.D. Human biliverdin reductase is autophosphorylated, and phosphorylation is required for bilirubin formation (2001), J. Biol. Chem., 276, 10929-10934.
Organisms: Homo sapiens
Metals and ions: Mn2+ (is required for binding of the ATP analogue and for autophosphorylation)
Inhibitors (-): potato acid phosphatase (human bilverdin reductase expressed in E. coli); Protein phosphatase 2A (human bilverdin reductase expressed in E. coli, okadaic acid attenuates the inhibition)
Post-translational modification: phosphoprotein (in Escherichia coli expressed human biliverdin reductase is autophoshorylated and the phosphorylation is required for its activity, the enzyme is a renaturable phosphoprotein and the autophosphorylation is most prominent at pH 8.7, the enzyme is autophosphorylated on serine/threonine residues)
Cloning: human biliverdin reductase expressed in Escherichia coli

Schluchter, W.M.; Glazer, A.N. Characterization of cyanobacterial biliverdin reductase. Conversion of biliverdin to bilirubin is important for normal phycobiliprotein biosynthesis (1997), J. Biol. Chem., 272, 13562-13569.
Organisms: Synechocystis sp.
Substrates and products: biliverdin + NAD(P)H -> bilirubin + NAD(P)+
Cofactors: NADH; NADPH
KM: 0.0013 mM for Biliverdin (enzyme has a 6-histidine-tagged amino-terminal fusion)
pH optimum: 5.8 (biliverdin + NADPH)
Cloning: expressed in Escherichia coli

Cunningham, O.; Dunne, A.; Sabido, P.; Lightner, D.; Mantle, T.J. Studies on the specificity of the tetrapyrrole substrate for human biliverdin-IXalpha reductase and biliverdin-IXbeta reductase. Structure-activity relationships define models for both active sites (2000), J. Biol. Chem., 275, 19009-19017.
Organisms: Homo sapiens
Substrates and products: biliverdin + NAD(P)H -> bilirubin + NAD(P)+ (it is proposed that the propionate side chains bridging the C10 position on the tetrapyrrole interact with the positively charged residues on biliverdin reductase A to promote binding and subsequent catalysis)

Ahmad, Z.; Salim, M.; Maines, M.D. Human biliverdin reductase is a leucine zipper-like DNA-binding protein and functions in transcriptional activation of heme oxygenase-1 by oxidative stress (2002), J. Biol. Chem., 277, 9226-9232.
Organisms: Homo sapiens
Substrates and products: biliverdin + NAD(P)H -> bilirubin + NAD(P)+ (human enzyme is a leucine zipper-like DNA-binding protein and functions in transcriptional activation of heme oxygenase-1 by oxidative stress)
Subunits: dimer (1 * 39900 + 1 * 34600, in vitro translated proteins, SDS-PAGE)
Molecular weight: 34600 Da (1 * 39900 + 1 * 34600, in vitro translated proteins, SDS-PAGE); 39900 Da (1 * 39900 + 1 * 34600, in vitro translated proteins, SDS-PAGE); 69000 Da (in vitro translated reductase, 12% native polyacryamide gel)

Lagarias, D.M.; Crepeau, M.W.; Maines, M.D.; Lagarias, J.C. Regulation of photomorphogenesis by expression of mammalian biliverdin reductase in transgenic Arabidopsis plants (1997), Plant Cell, 9, 675-688.
Organisms: Rattus norvegicus
Cloning: the expression of rat kidney biliverdin reductase is targeted by translational fusion of the chloroplast transit peptide sequence of the soybean small subunit of ribulose bisphosphate carboxylase gene to the enzyme cDNA, with this method transgenic Arabidopsis plants are cloned which express constitutive biliverdin reductase and display aberrant photomorphogenesis throughout their life-cycle

Sun, D.; Sato, M.; Yoshida, T.; Shimizu, H.; Miyatake, H.; Adachi, S.; Shiro, Y.; Kikuchi, A. Crystallization and preliminary X-ray diffraction analysis of a rat biliverdin reductase (2000), Acta Crystallogr. Sect. D, 56, 1180-1182.
Organisms: Rattus norvegicus
Crystal structure: crystals of the biliverdin reductase obtained by sitting-drop vapour-diffusion method, enzyme diffraction data collected to 1.6 A, crystals belong to the orthorhombic space group P212121 with unit-cell parameters a=58.89, b=70.41, c=87.76 A
Cloning: recombinant biliverdin reductase expressed in Escherichia coli

Kikuchi, A.; Park, S.Y.; Miyatake, H.; Sun, D.; Sato, M.; Yoshida, T.; Shiro, Y. Crystal structure of rat biliverdin reductase (2001), Nat. Struct. Biol., 8, 221-225.
Organisms: Rattus norvegicus

Ewing, J.F.; Maines, M.D. Immunohistochemical localization of biliverdin reductase in rat brain: age related expression of protein and transcript (1995), Brain Res., 672, 29-41.
Organisms: Rattus norvegicus
Localisation: cytoplasm
Source tissue: brain (cellular localization reveals age-related pattern of expression of the reductase in selected regions such as cortex, substantia nigra, hippocampus and in the cerebellum)

Panahian, N.; Huang, T.; Maines, M.D. Enhanced neuronal expression of the oxidoreductase, biliverdin reductase, after permanent focal cerebral ischemia (1999), Brain Res., 850, 1-13.
Organisms: Mus musculus
Cofactors: NADH; NADPH
Source tissue: brain (six hours after middle cerebral artery occlusion, increased immunoreactivity for biliverdin reductase is noted in neurons in the peri-ischemic areas, intraischemic cortical layers 3 and 5, as well as in neurons in regions distant from the borders of vascular distribution of the MCA, such as those in substantia nigra, in the Purkinje layer of the cerebellum and in the central nucleus of inferior colliculus)
pH optimum: 6.7; 8.7

Ding, Z.; Xu, Y. Purification and properties of cow splenic biliverdin reductase (1994), Prep. Biochem., 24, 193-201.
Organisms: Bos taurus
Protein: cow
Substrates and products: biliverdin + NAD(P)H -> bilirubin + NAD(P)+ (specific for biliverdin and IXalpha faster than the biliverdin isomers IXbeta, IXr or IXdelta)
Cofactors: NADH (time-course of the NADH-dependent reaction displayes no sigmoidal curve); NADPH (time-course of the NADPH-dependent reaction displayes a sigmoidal curve)
Inhibitors (-): Biliverdin
KM: 0.0004 mM for biliverdin IXalpha (cosubstrate NADPH); 0.0015 mM for biliverdin IXalpha (cosubstrate NADH)
Source tissue: spleen
Molecular weight: 34000 Da
pH optimum: 6.8 (biliverdin + NADPH); 7 (biliverdin + NADH)

Ennis, O.M.; Mantle, T. Expression of rat biliverdin reductase as a glutathione-S-transferase fusion protein (1995), Biochem. Soc. Trans., 23, 443S.
Organisms: Rattus norvegicus
Source tissue: kidney
Molecular weight: 60000 Da (expression of rat biliverdin reductase as a gluthatione-S-transferase protein, SDS-PAGE)
Cloning: kidney form of the enzyme cloned into the expression vector pGEX-KG

Maines, M.D.; Trakshel, G.M. Purification and characterization of human biliverdin reductase (1993), Arch. Biochem. Biophys., 300, 320-326.
Organisms: Homo sapiens, Rattus norvegicus
Cofactors: NADH [Rattus norvegicus]; NADH (at pH 6.0-7.0 NADH is the most effective cofactor) [Homo sapiens]; NADPH [Rattus norvegicus]; NADPH (at pH 8,5-8.75 NADPH is the most effective cofactor) [Homo sapiens]
Inhibitors (-): 5,5'-dithiobis(2-nitrobenzoate) [Homo sapiens, Rattus norvegicus]; p-chloromercuribenzoate [Homo sapiens, Rattus norvegicus]; SH-reagents [Homo sapiens, Rattus norvegicus]
Source tissue: liver [Homo sapiens, Rattus norvegicus]
Molecular weight: 41000-42000 Da (the purified protein resolves into two molecular weight forms of 40700 and 39600, two-dimensional electrophoresis) [Homo sapiens]

Ewing, J.F.; Weber, C.M.; Maines, M.D. Biliverdin reductase is heat resistant and coexpressed with constitutive and heat shock forms of heme oxygenase in brain (1993), J. Neurochem., 61, 1015-1023.
Organisms: Rattus norvegicus
Source tissue: brain (immuno-chemical localization of biliverdin reductase protein in normal brain correlates well with the presence of HO-1 and HO-2 throughout the forebrain, diencephalon, cerebellum and brainstem regions)
Temperature range: 30-42 °C (exposure of male rats to 42°C for 20 min does not decrease brain biliverdin activity, the 1.5 kb biliverdin reductase mRNA displayes thermal tolerance too)

Maines, M.D.; Mayer, R.D.; Erturk, E.; Huang, T.J.; Disantagnese, A. The oxidoreductase, biliverdin reductase, is induced in human renal carcinoma - pH and cofactor-specific increase in activity (1999), J. Urol., 162, 1467-1472.
Organisms: Homo sapiens
Source tissue: blood (protein detected in the infiltrating monocytes, macrophages, T cells and neutrophils as well as in circulating lymphocytes); kidney (kidney tissue with or without renal carcinoma, the enzyme activity is nearly doubled in the tumor tissue)
pH optimum: 6.7; 8.7

McCoubrey, W.K., Jr.; Maines, M.D. Site-directed mutagenesis of cysteine residues in biliverdin reductase. Roles in substrate and cofactor binding (1994), Eur. J. Biochem., 222, 597-603.
Organisms: Rattus norvegicus
Substrates and products: bilirubin + NAD+ -> biliverdin + NADH + H+
KM: 0.0023 mM for NADPH (in the presence of 0.005 mM biliverdin, biliverdin reductase C280A); 0.0029 mM for NADPH (in the presence of 0.005 mM biliverdin, biliverdin reductase wild-type); 0.0032 mM for Biliverdin (cosubstrate NADPH, biliverdin reductase C291A); 0.0034 mM for Biliverdin (cosubstrate NADPH, biliverdin reductase wild-type); 0.0049 mM for Biliverdin (cosubstrate NADH, biliverdin reductase wild-type); 0.0052 mM for Biliverdin (cosubstrate NADH, biliverdin reductase C291A); 0.0097 mM for Biliverdin (cosubstrate NADH, biliverdin reductase C280A); 0.0102 mM for Biliverdin (cosubstrate NADPH, biliverdin reductase C280A); 0.0133 mM for NADPH (in the presence of 0.005 mM biliverdin, biliverdin reductase C291A); 0.333 mM for NADH (in the presence of 0.005 mM biliverdin, biliverdin reductase wild-type); 0.394 mM for NADH (in the presence of 0.005 mM biliverdin, biliverdin reductase C280A); 0.567 mM for NADH (in the presence of 0.005 mM biliverdin, biliverdin reductase C291A)
Variants: C280A (although modification of either of the two cysteines located near the C-terminus significantly reduces activity with both cofactors, these mutations do not inactivate the enzyme, mutation of both C-terminal cysteines causes inactivation of the enzyme, comparison of Km values suggests that Cys 280 principally functions in substrate binding); C291A (although modification of either of the two cysteines located near the C-terminus significantly reduces activity with both cofactors, these mutations do not inactivate the enzyme, mutation of both C-terminal cysteines causes inactivation of the enzyme, comparison of Km values suggests that Cys 291 is predominantly involved in cofactor binding.); C73A (the modification of the amino-proximal cysteine, which is flanked by a tyrosine residue, completely inactivates the enzyme with NADH at pH 6.75 and NADPH at pH 8.7)
Molecular weight: 33000 Da (SDS-PAGE)
Cloning: biliverdin reductase cDNA cloned into pUC18, used for expression and purification
Purification: purification of biliverdin reductase expressed in Escherichia coli and from rat tissue

Xu, Y.Q.; Ding, Z.K. Biliverdin reductase from the liver of Atlantic salmon (Salmo salar) (2003), Biochemistry, 68, 639-643.
Organisms: Salmo salar
Substrates and products: biliverdin IXalpha + NAD(P)H -> bilirubin + NAD(P)+
Cofactors: NAD(P)H
Inhibitors (-): biliverdin IXalpha (with cofactor NADPH, inhibitory above 0.004 mM, with cofactor NADH, inhibitory above 0.018 mM)
KM: 0.0006 mM for biliverdin IXalpha (pH 7.0, 37°C, cosubstrate NADPH); 0.0068 mM for biliverdin IXalpha (pH 7.0, 37°C, cosubstrate NADH)
Source tissue: liver
Subunits: x * 68000, SDS-PAGE
Molecular weight: 68000 Da (x * 68000, SDS-PAGE)
pH optimum: 5.5 (cosubstrate NADPH); 6 (cosubstrate NADH)
Temperature optimum: 35 °C
Storage: -20°C, 50 mM potassium phosphate, pH 7.0, stable for at least eight months

Colpaert, E.E.; Timmermans, J.P.; Lefebvre, R.A. Immunohistochemical localization of the antioxidant enzymes biliverdin reductase and heme oxygenase-2 in human and pig gastric fundus (2002), Free Radic. Biol. Med., 32, 630-637.
Organisms: Homo sapiens, Sus scrofa
Natural substrates and products: enzyme may be an essential component of normal physiologic gastrointestinal defense [Homo sapiens, Sus scrofa]
Source tissue: gastric fundus (mucosal epithelial cells and endothelium of intramural vessels of, all intrinsic nerve cell bodies of both submucous and myenteric plexuses) [Homo sapiens, Sus scrofa]

Wang, J.; de Montellano, P.R. The binding sites on human heme oxygenase-1 for cytochrome p450 reductase and biliverdin reductase (2003), J. Biol. Chem., 278, 20069-20076.
Organisms: Rattus norvegicus
Subunits: More enzyme binds to truncated soluble human heme oxygenase-1, binding site overlaps with binding site of P450 reductase

Kravets, A.; Hu, Z.; Miralem, T.; Torno, M.D.; Maines, M.D. Biliverdin reductase, a novel regulator for induction of activating transcription factor-2 and heme oxygenase-1 (2004), J. Biol. Chem., 279, 19916-19923.
Organisms: Homo sapiens
Protein: expression in 293A cell, increase in level of heme oxigenase 1 mRNA and protein
Natural substrates and products: role of enzyme in regulation of activating protein 1 and cAMP-regulated genes and in cell signaling

Miralem, T.; Hu, Z.; Torno, M.D.; Lelli, K.M.; Maines, M.D. siRNA-mediated gene silencing of human biliverdin reductase, but not that of heme oxygenase-1, attenuates arsenite-mediated induction of the oxygenase and increases apoptosis in 293A kidney cells (2005), J. Biol. Chem., 280, 17084-17092.
Organisms: Homo sapiens
Natural substrates and products: enzyme advances the role of heme oxidase 1 in cytoprotection and also affords cytoprotection independent of heme degradation
Variants: cells transfected with small interfering RNA directed to enzyme gene display a fourfold increase in apoptotic cells when treated with 0.01 mM sodium arsenite

Whitby, F.G.; Phillips, J.D.; Hill, C.P.; McCoubrey, W.; Maines, M.D. Crystal structure of a biliverdin IXalpha reductase enzyme-cofactor complex (2002), J. Mol. Biol., 319, 1199-1210.
Organisms: Rattus norvegicus
Protein: Blvra (P46844)
Reaction and mechanism: bilirubin + NAD(P)+ = biliverdin + NAD(P)H + H+ (catalysis via hydride transfer from NADH)
Cofactors: NADH
Variants: Y97F (50% of activity compared to wild type)
Subunits: general acid in catalysis is Y97
Crystal structure: apo enzyme and in complex with NADH